Pentose phosphate pathway in Campylobacter jejuni (strain RM1221)

Class: Carbohydrate degradation

Sub-pathway: D-glyceraldehyde 3-phosphate and beta-D-fructose 6-phosphate from D-ribose 5-phosphate and D-xylulose 5-phosphate (non-oxidative stage)
Step 2 of 3: Transaldolase, gene tal (CJE0329), UniProt Q5HWI6, EC 2.2.1.2
  D-sedoheptulose 7-phosphate + D-glyceraldehyde 3-phosphate = D-erythrose 4-phosphate + beta-D-fructose 6-phosphate [RHEA:17053]
  Location: Cytoplasm
  Evidence for the pathway: by sequence model
